MNXR188191: tetrahydromethanopterin:alpha-L-glutamate ligase (ADP-forming)

Reaction: 5,6,7,8-tetrahydromethanopterin (MNXM1103753) + ATP (MNXM3) + L-glutamate (MNXM741173) = 5,6,7,8-tetrahydrosarcinapterin (MNXM1462) + H(+) (MNXM1) + ADP (MNXM40333) + phosphate (MNXM9)
Mass and charge balanced.
EC numbers: 6.3.2.33 (tetrahydrosarcinapterin synthase)

The same reaction in each source database:
- KEGG R09594 (tetrahydromethanopterin:alpha-L-glutamate ligase (ADP-forming)): ATP + 5,6,7,8-Tetrahydromethanopterin + L-Glutamate <=> ADP + Orthophosphate + Tetrahydrosarcinapterin
- MetaCyc RXN-11103: tetrahydromethanopterin + L-glutamate + ATP => H+ + tetrahydrosarcinapterin + ADP + phosphate
- Rhea 30567: 5,6,7,8-tetrahydromethanopterin + L-glutamate + ATP = 5,6,7,8-tetrahydrosarcinapterin + ADP + phosphate + H(+)
- ModelSEED rxn10543 (tetrahydromethanopterin:alpha-L-glutamate ligase (ADP-forming); H4MPT:alpha-L-glutamate ligase; MJ0620; MptN protein; R09594; tetrahydromethanopterin glutamate lyase (ATP); tetrahydrosarcinapterin synthase): ATP + L-Glutamate + H4MPT = ADP + Phosphate + H+ + tetrahydrosarcinapterin
